Pathway figure: Schematic diagram illustrating intracellular signaling pathways in a macrophage involved in cytokine regulation by adrenergic and cholinergic agonists and receptors following lipopolysaccharide challenge
Paper: Autonomic Nervous System and Immune System Interactions. MJ Kenney, et al. Compr Physiol. ;4(3):1177-1200. PMC4374437, F6
Text mining of the figure suggests these Homo sapiens genes: AR, JAK2, HMGB1, STAT3

Caption: Schematic diagram illustrating intracellular signaling pathways in a macrophage involved in cytokine regulation by adrenergic and cholinergic agonists and receptors following lipopolysaccharide challenge. Norepinephrine (NE) binds to adrenergic receptors (ARs) and induces cyclic AMP and protein Kinase A (PKA) activation which inhibits pro-inflammatory cytokine production by inhibition of NF-κB nuclear translocation. Acetylcholine (ACh) binds to the α7nACh receptor and inhibits phosphorylation and nuclear translocation of NF-κB. In addition, ACh activates the JAK2/STAT3 pathway leading to increased transactivation of anti-inflammatory cytokines, and decreased transcription of high mobility group box 1 (HMGB1) and proinflammatory cytokines. LPS, lipopolysaccharide; TLR, toll like receptor; α7nACh, α7 nicotinic acetylcholine receptor. Adapted with permission from Sternberg ().
